CDCA7 (cell division cycle associated 7)
Signalling relations curated in SPIKE. Organism: Homo sapiens.

Upstream: MYC activates (+) CDCA7 by transcription regulation. MYC putative target genes [Zeller 2006, PMID 17093053]